A KEGG ortholog group

[Pathways]
- RNA degradation (map03018)

[Functional classification]
- KEGG Orthology (KO) > Brite Hierarchies > Protein families: genetic information processing > Messenger RNA biogenesis
- Messenger RNA biogenesis > Eukaryotic type > mRNA degradation factors > 3'-5' decay > Exosome cofactors

This ortholog is M-phase phosphoprotein 6, fungi type.
KEGG ortholog K12594
Symbol: MPP6

[Genes in model organisms]
- Saccharomyces cerevisiae (budding yeast): MPP6

[References]
- Milligan L et al. A yeast exosome cofactor, Mpp6, functions in RNA surveillance and in the degradation of noncoding RNA transcripts. Mol Cell Biol 28:5446-57 (2008) PMID:18591258
